Type: protein
Organism: Homo sapiens

Curated causal relations that act on it:
1. SIAH2 (E3 ubiquitin-protein ligase SIAH2) destabilizes [this protein] by polyubiquitination.
  Evidence (PMID 18323779; Homo sapiens, HEK-293 cell): Seven In-Absentia Homolog 2 (Siah2), an E3-ubiquitin ligase whose expression is induced in hypoxic conditions, formed a complex and degraded AKAP121.

Regulated entity: AKAP1
Identifier: Q92667
Protein name: A-kinase anchor protein 1, mitochondrial